Cyp11a1 (MGI:MGI:88582)
Organism: Mus musculus
Type: Gene Ontology causal activity model

Annotated activities:
- Cyp11a1 has cholesterol monooxygenase (side-chain-cleaving) activity [direct assay: PMID 7527351]
- Cyp11a1 acts causally upstream of or within C21-steroid hormone biosynthetic process [direct assay: PMID 7527351]
Other statements:
- Cyp11a1 (located in mitochondrion (part of brain)) [high throughput direct assay: PMID 14651853]
- Cyp11a1 (located in mitochondrion (part of heart)) [high throughput direct assay: PMID 14651853]
- Cyp11a1 (located in mitochondrion (part of liver)) [high throughput direct assay: PMID 14651853]
- Cyp11a1 (located in mitochondrion (part of metanephros)) [high throughput direct assay: PMID 14651853]
- Cyp11a1 (located in mitochondrion) [direct assay: PMID 8111631]